Activation of the canonical mTORC1 signaling by PRMT1 in response to S-adenosyl-L-methionine influx (Human)
Organism: Homo sapiens
Type: Gene Ontology causal activity model

Activities in causal order:
1. methionine adenosyltransferase activity, enabled by MAT2A [PMID 10644686]
   output: S-adenosyl-L-methionine [PMID 38006878]
   part of: positive regulation of TORC1 signaling (part of cellular response to methionine) [PMID 38006878]
   provides input for step 3 (SAMTOR S-adenosyl-L-methionine binding) [PMID 10644686]; step 2 (PRMT1 protein-arginine omega-N asymmetric methyltransferase activity) [PMID 10644686]
2. protein-arginine omega-N asymmetric methyltransferase activity, enabled by PRMT1 [PMID 26876602]
   input: S-adenosyl-L-methionine [PMID 26876602]; NLRP2 [PMID 38006878]
   occurs in: lysosomal membrane [PMID 38006878]
   part of: cellular response to methionine (part of positive regulation of TORC1 signaling) [PMID 38006878]
   directly negatively regulates (-) step 5 (NPRL2 GTPase activator activity) [PMID 38006878]
3. S-adenosyl-L-methionine binding, enabled by SAMTOR [PMID 29123071]
   part of: positive regulation of TORC1 signaling (part of cellular response to methionine) [PMID 29123071]
   removes input for (-) step 4 (KICSTOR complex protein-membrane adaptor activity) [PMID 29123071]
4. protein-membrane adaptor activity, enabled by KICSTOR complex [PMID 28199306]
   input: GATOR1 complex [PMID 28199306]
   occurs in: lysosomal membrane [PMID 28199306]
   part of: protein localization to lysosome (part of negative regulation of TORC1 signaling (part of cellular response to amino acid starvation)) [PMID 28199306]
   directly positively regulates (+) step 5 (NPRL2 GTPase activator activity) [PMID 28199306]
5. GTPase activator activity, enabled by NPRL2 [PMID 30651352, PMID 35338845]
   input: RRAGA [PMID 30651352, PMID 35338845]
   occurs in: lysosomal membrane [PMID 28199306]
   part of: negative regulation of TORC1 signaling (part of cellular response to amino acid starvation) [PMID 30651352, PMID 35338845]
   directly negatively regulates (-) step 6 (RRAGA GTP binding) [PMID 30651352, PMID 35338845]
6. GTP binding, enabled by RRAGA [PMID 31601708, PMID 31601764]
   occurs in: lysosomal membrane [PMID 31601764]
   part of: positive regulation of TORC1 signaling (part of cellular response to nutrient levels) [PMID 31601708, PMID 31601764]
   directly positively regulates (+) step 7 (RRAGA protein-membrane adaptor activity) [PMID 31601708, PMID 31601764]
7. protein-membrane adaptor activity, enabled by RRAGA [PMID 31601708]
   input: TORC1 complex [PMID 31601708]
   occurs in: lysosomal membrane [PMID 31601708]
   part of: protein localization to lysosome (part of positive regulation of TORC1 signaling (part of cellular response to nutrient levels)) [PMID 31601708]
   indirectly positively regulates (+) step 8 (MTOR protein serine/threonine kinase activity) [PMID 31601708]
8. protein serine/threonine kinase activity, enabled by MTOR [PMID 15467718]
   occurs in: lysosomal membrane [PMID 38006878]
   part of: TORC1 signaling (part of cellular response to methionine) [PMID 38006878]

Gene products: MAT2A, MTOR, NLRP2, NPRL2, PRMT1, RRAGA, SAMTOR